Pathway figure: JNK-dependent apoptosis signaling pathway
Paper: JNK phosphorylation of Bim-related members of the Bcl2 family induces Bax-dependent apoptosis. Kui Lei, et al. Proc Natl Acad Sci U S A. 2003 Mar 4;100(5):2432-2437. PMC151358, F5
Text mining of the figure suggests these Homo sapiens genes: STS, DLC1, BMF, BAX, ENDOG, HTRA2

Caption: A JNK-dependent apoptosis signaling pathway. (A) Schematic illustration of MAPK phosphorylation of BimL and BimEL. Two groups of MAPK sites were identified. Three Ser-Pro sites are phosphorylated by the ERK group of MAPK within the BimEL-specific insert region. In addition, three JNK phosphorylation sites are located within the common region of BimL and BimEL that is absent from BimS. Phosphorylation of Bim on Thr-56 causes dissociation from DLC1. (B) Schematic illustration of a JNK-dependent apoptosis signaling pathway. This signaling pathway is initiated by the phosphorylation of Bim and Bmf by JNK. In some cells, JNK may also contribute to Bim expression. The phosphorylation by JNK is proposed to cause the release of Bim and Bmf from dynein and myosin V motor complexes. The activated Bim and Bmf may directly activate Bax and Bak or may indirectly activate Bax and Bak by binding antiapoptotic Bcl2 family proteins (e.g., Bcl2 and Bcl-Xl). These mechanisms can lead to the engagement of the Bax/Bak-dependent mitochondrial pathway of apoptosis. Smac, second mitochondria-derived activator of caspase; HtrA2, second homology of the bacterial HtrA endoprotease; AIF, apoptosis-inducing factor; and EndoG, endonuclease G.
